Data on one enzyme class from the literature (BRENDA)
Reaction: 3-sn-phosphatidylcholine + dolichol = 1-acyl-sn-glycero-3-phosphocholine + acyldolichol

Keenan, R.W.; Kruczek, M.E. The esterification of dolichol by rat liver microsomes (1976), Biochemistry, 15, 1586-1591.
Organisms: Rattus norvegicus, Rattus norvegicus Sprague-Dawley
Substrates and products: 3-sn-phosphatidylcholine + dolichol -> 1-acyl-sn-glycero-3-phosphocholine + acyldolichol (dolichols with 16-22 isopren units, no substrates are phosphatidylethanolamine, lysophosphatidylcholine, sphingomyelin and palmitoyl-CoA) [Rattus norvegicus, Rattus norvegicus Sprague-Dawley]
Cofactors: no requirement for CoA, ATP and Mg2+, separately or together [Rattus norvegicus]
Metals and ions: no Mg2+ required [Rattus norvegicus]
Activators (+): Triton X-100 (1%, several fold activation, inhibition at 3%) [Rattus norvegicus]
Inhibitors (-): not inhibited by retinol [Rattus norvegicus]; Triton X-100 (high concentration, stimulation at low concentration) [Rattus norvegicus]
KM: 0.3 mM for dolichol [Rattus norvegicus]
Localisation: microsome (predominant, subcellular distribution) [Rattus norvegicus]
Source tissue: brain [Rattus norvegicus]; intestinal mucosa [Rattus norvegicus]; kidney [Rattus norvegicus]; liver (predominant) [Rattus norvegicus]; pancreas [Rattus norvegicus]; spleen [Rattus norvegicus]
pH optimum: 6 [Rattus norvegicus]
pH range: 4.8-7.5 (approx. half-maximal activity at pH 4.8 and 7.5) [Rattus norvegicus]
Temperature optimum: 38 °C (assay at) [Rattus norvegicus]
pH stability: 6 (and below, inactivation) [Rattus norvegicus]
Thermal stability: inactivation at room temperature and above [Rattus norvegicus]

Enzyme: EC 2.3.1.83: phosphatidylcholine-dolichol O-acyltransferase.
Class: Transferases > Acyltransferases > Transferring groups other than aminoacyl groups
Keenan 1976, Protein: female, Sprague-Dawley strain [Rattus norvegicus, Rattus norvegicus Sprague-Dawley]